Curated chemical-gene interactions, Comparative Toxicogenomics Database
Organism: organism not stated

The compound results in decreased activity of protein:
- HDAC1 (PMID 21634430)

Effects on cell and tissue processes:
- the compound results in decreased histone deacetylase activity (PMID 21634430, 21650221)

Compound: SB939 compound (MeSH C557525)
